A KEGG ortholog group

## Reactions catalysed
Fluorene + Oxygen + NADH + H+ <=> Fluoren-9-ol + NAD+ + H2O (R05422)
Dibenzofuran + Oxygen + NADH + H+ <=> 2,2',3-Trihydroxybiphenyl + NAD+ (R05434)
Dibenzo-p-dioxin + Oxygen + NADH + H+ <=> 2,2',3-Trihydroxydiphenylether + NAD+ (R05439)
Fluoren-9-one + Oxygen + H+ + NADH <=> 1-Hydro-1,1a-dihydroxy-9-fluorenone + NAD+ (R07799)

## Pathways
Dioxin degradation (map00621)
Polycyclic aromatic hydrocarbon degradation (map00624)
Metabolic pathways (map01100)
Microbial metabolism in diverse environments (map01120)
Degradation of aromatic compounds (map01220)

Name of this ortholog: dibenzofuran dioxygenase subunit alpha
KEGG ortholog K14599
Symbol: dbfA1
EC: 1.14.12.-

## Cross-references
COG: COG4638
GO: 0018610

## References
Iida T et al. Isolation and characterization of a gene cluster for dibenzofuran degradation in a new dibenzofuran-utilizing bacterium, Paenibacillus sp. strain YK5. Arch Microbiol 184:305-15 (2006) doi:10.1007/s00203-005-0045-9
